Trichoblast, root
Arabidopsis thaliana, GreenCells

Tissue: root

Published markers (16):
- ADF8 (actin depolymerizing factor 8): ADF8; https://doi.org/10.1016/j.molp.2021.01.001
- AGP3 (arabinogalactan protein 3): AGP3; https://doi.org/10.1016/j.molp.2021.01.001
- AT3G09330 (Transmembrane amino acid transporter family protein): -; https://doi.org/10.1016/j.molp.2021.01.001
- AT3G54580 (Proline-rich extensin-like family protein): -; https://doi.org/10.1016/j.molp.2021.01.001
- AT4G04760 (Major facilitator superfamily protein): -; https://doi.org/10.1016/j.molp.2021.01.001
- EXPA7 (expansin A7): EXPA7; https://doi.org/10.1016/j.molp.2021.01.001
- EXT12 (Proline-rich extensin-like family protein): EXT12; https://doi.org/10.1016/j.devcel.2022.01.008
- GH9C1 (glycosyl hydrolase 9C1): GH9c1; https://doi.org/10.1016/j.molp.2021.01.001
- LRL3 (LJRHL1-like 3): LRL3; https://doi.org/10.1016/j.devcel.2022.01.008
- MES15 (methyl esterase 15): MES15; https://doi.org/10.1016/j.molp.2021.01.001
- PGSIP4 (plant glycogenin-like starch initiation protein 4): PGSIP4; https://doi.org/10.1016/j.molp.2021.01.001
- PRP3 (proline-rich protein 3): PRP3; https://doi.org/10.1016/j.molp.2021.01.001
- RHD6 (ROOT HAIR DEFECTIVE6): RHD6; https://doi.org/10.1016/j.devcel.2022.01.008
- RSL1 (RHD SIX-LIKE 1): RSL1; https://doi.org/10.1016/j.devcel.2022.01.008
- SHV2 (COBRA-like extracellular glycosyl-phosphatidyl inositol-anchored protein family): COBL9; https://doi.org/10.1016/j.molp.2021.01.001
- TPR14 (tetratricopeptide repeat (TPR)-containing protein): TPR14; https://doi.org/10.1016/j.molp.2021.01.001
